cell cycle proteins:phospho-APC/C-FZR1 complex (cell cycle proteins:phospho-APC/C-FZR1 complex [cytosol])
Signalling relations curated in SPIKE. Organism: Homo sapiens.

- Complex with members: APC/C-FZR1